Pathway figure: Mechanism map showing a proposed molecular pathway of RCAN1.4-regulated PDAC progression and metastasis
Paper: Regulator of calcineurin 1 gene isoform 4 in pancreatic ductal adenocarcinoma regulates the progression of tumor cells. Mengyi Lao, et al. Oncogene. 2021;40(17):3136-3151. PMC8084734, F7

Caption: The loss of RCAN1.4 leads to an activation of calcineurin–NFAT1 signaling pathway, which promotes IFI27 and VEGFA expression to promote the malignancy of PDAC.
